# Zinc fingers DHHC-type
Organism: Homo sapiens
Source: HGNC, mainclass

Members (24):
ZDHHC1, ZDHHC11, ZDHHC11B, ZDHHC12, ZDHHC13, ZDHHC14, ZDHHC15, ZDHHC16, ZDHHC17, ZDHHC18, ZDHHC19, ZDHHC2, ZDHHC20, ZDHHC21, ZDHHC22, ZDHHC23, ZDHHC24, ZDHHC3, ZDHHC4, ZDHHC5, ZDHHC6, ZDHHC7, ZDHHC8, ZDHHC9